Type: protein family
Organism: Homo sapiens

Targets:
[this protein family] up-regulates the quantity of D-glyceraldehyde 3-phosphate(2-) (small molecule) by chemical modification. PMID 16051738
[this protein family] up-regulates the quantity of glycerone phosphate(2-) (small molecule) by chemical modification. PMID 16051738
[this protein family] down-regulates the quantity of beta-D-fructofuranose 1,6-bisphosphate(4-) (small molecule) by chemical modification. PMID 16051738

Regulator: Aldolase
Identifier: SIGNOR-PF75
Members: ALDOA, ALDOB, ALDOC